dTDP-4-amino-4,6-dideoxy-D-galactose acyltransferase
KEGG ortholog K16704
Symbol: rffC, wecD
EC: 2.3.1.210

Reactions catalysed
  Acetyl-CoA + dTDP-4-amino-4,6-dideoxy-D-galactose <=> CoA + dTDP-4-acetamido-4,6-dideoxy-alpha-D-galactose (R10142)

Pathways
  O-Antigen nucleotide sugar biosynthesis (map00541)
  Metabolic pathways (map01100)
  Biosynthesis of nucleotide sugars (map01250)

Modules
  dTDP-D-Fuc4NAc biosynthesis, Glc-1P => dTDP-D-Fuc4NAc (M01025)

Functional classification
  Enzymes > 2. Transferases > 2.3  Acyltransferases > 2.3.1  Transferring groups other than aminoacyl groups > 2.3.1.210  dTDP-4-amino-4,6-dideoxy-D-galactose acyltransferase

Genes in model organisms
  Escherichia coli K-12 MG1655: rffC

Cross-references
  RN: R10142
  COG: COG0454

References
  Danese PN et al. Accumulation of the enterobacterial common antigen lipid II biosynthetic intermediate stimulates degP transcription in Escherichia coli. J Bacteriol 180:5875-84 (1998) PMID:9811644
  Meier-Dieter U et al. Biosynthesis of enterobacterial common antigen in Escherichia coli. Biochemical characterization of Tn10 insertion mutants defective in enterobacterial common antigen synthesis. J Biol Chem 265:13490-7 (1990) PMID:2166030
